Organism: Salmonella choleraesuis (strain SC-B67)

Sub-pathway: precorrin-2 from uroporphyrinogen III
Step 1 of 1: Siroheme synthase, gene cysG (SCH_3411), UniProt Q57IZ5, EC 2.1.1.107, 1.3.1.76, 4.99.1.4
  uroporphyrinogen III + 2 S-adenosyl-L-methionine = precorrin-2 + 2 S-adenosyl-L-homocysteine + H(+) [RHEA:32459]
  precorrin-2 + NAD(+) = sirohydrochlorin + NADH + 2 H(+) [RHEA:15613]
  siroheme + 2 H(+) = sirohydrochlorin + Fe(2+) [RHEA:24360]
  Function: Multifunctional enzyme that catalyzes the SAM-dependent methylations of uroporphyrinogen III at position C-2 and C-7 to form precorrin-2 via precorrin-1. Then it catalyzes the NAD-dependent ring dehydrogenation of precorrin-2 to yield sirohydrochlorin. Finally, it catalyzes the ferrochelation of sirohydrochlorin to yield siroheme.
  Evidence for the pathway: by sequence model

Sub-pathway: sirohydrochlorin from precorrin-2
Step 1 of 1: Siroheme synthase, gene cysG (SCH_3411), UniProt Q57IZ5, EC 2.1.1.107, 1.3.1.76, 4.99.1.4
  uroporphyrinogen III + 2 S-adenosyl-L-methionine = precorrin-2 + 2 S-adenosyl-L-homocysteine + H(+) [RHEA:32459]
  precorrin-2 + NAD(+) = sirohydrochlorin + NADH + 2 H(+) [RHEA:15613]
  siroheme + 2 H(+) = sirohydrochlorin + Fe(2+) [RHEA:24360]
  Function: Multifunctional enzyme that catalyzes the SAM-dependent methylations of uroporphyrinogen III at position C-2 and C-7 to form precorrin-2 via precorrin-1. Then it catalyzes the NAD-dependent ring dehydrogenation of precorrin-2 to yield sirohydrochlorin. Finally, it catalyzes the ferrochelation of sirohydrochlorin to yield siroheme.
  Evidence for the pathway: by sequence model

Sub-pathway: siroheme from sirohydrochlorin
Step 1 of 1: Siroheme synthase, gene cysG (SCH_3411), UniProt Q57IZ5, EC 2.1.1.107, 1.3.1.76, 4.99.1.4
  uroporphyrinogen III + 2 S-adenosyl-L-methionine = precorrin-2 + 2 S-adenosyl-L-homocysteine + H(+) [RHEA:32459]
  precorrin-2 + NAD(+) = sirohydrochlorin + NADH + 2 H(+) [RHEA:15613]
  siroheme + 2 H(+) = sirohydrochlorin + Fe(2+) [RHEA:24360]
  Function: Multifunctional enzyme that catalyzes the SAM-dependent methylations of uroporphyrinogen III at position C-2 and C-7 to form precorrin-2 via precorrin-1. Then it catalyzes the NAD-dependent ring dehydrogenation of precorrin-2 to yield sirohydrochlorin. Finally, it catalyzes the ferrochelation of sirohydrochlorin to yield siroheme.
  Evidence for the pathway: by sequence model

Pathway: siroheme biosynthesis (porphyrin-containing compound metabolism) in Salmonella choleraesuis (strain SC-B67).
